An enzyme class
Reactions measured:
- NAD+ + H2O + alpha-Amino acid <-> NADH + H+ + NH3 + 2-Oxo acid
- H2O + NADP+ + alpha-Amino acid <-> H+ + NADPH + NH3 + 2-Oxo acid
- NAD+ + H2O + L-Glutamate <-> NADH + H+ + NH3 + 2-Oxoglutarate
- NAD+ + H2O + L-Methionine <-> NADH + H+ + NH3 + 4-Methylthio-2-oxobutanoate
- NAD+ + H2O + L-Norleucine <-> NADH + H+ + NH3 + 2-Oxohexanoate

EC 1.4.1.2, glutamate dehydrogenase (SABIO-RK enzyme)
Other names: L-glutamate:NAD+ oxidoreductase (deaminating); glutamic dehydrogenase; glutamate dehydrogenase (NAD+); glutamate oxidoreductase; glutamic acid dehydrogenase; L-glutamate dehydrogenase; NAD+-dependent glutamate dehydrogenase; NAD+-dependent glutamic dehydrogenase; NAD+-glutamate dehydrogenase; NAD+-linked glutamate dehydrogenase; NAD+-linked glutamic dehydrogenase; NAD+-specific glutamic dehydrogenase; NAD+-specific glutamate dehydrogenase; NAD+:glutamate oxidoreductase; NADH-linked glutamate dehydrogenase
Class: Oxidoreductases > Acting on the CH-NH(2) group of donors > With NAD(+) or NADP(+) as acceptor